Comprehensive Review of Fc Gamma Receptors and Their Role in Systemic Lupus Erythematosus
A Comprehensive Review of Fc Gamma Receptors and Their Role in Systemic Lupus Erythematosus. Jesús Sepúlveda-Delgado, et al. Int J Mol Sci. 2025 Mar;26(5). PMC11899777, F4

FcγRIIIb signaling pathway (NETosis pathway, red lines and arrows): Due to the lack of ITAMs, the initial steps of signaling are not yet known in detail; however, part of the signaling pathway associated with the formation of NETs has recently been described. The signaling in neutrophils of SLE patients might start from the immune complexes of autoantibodies (the figure represents autoantibody complexes with autoantigens like double-stranded DNA or nuclear proteins, which is common in SLE.) binding to the receptor. Currently, what is known about the pathway has been obtained from in vitro tests. Upon FcγRIIIb IC binding or receptor activation, the Syk and TAK 1 kinases are activated. These enzymes trigger the MEK/ERK signaling cascade. ERK signaling leads to the activation of the NADPH oxidase complex for ROS production, which is required to induce NET formation. PKC is involved in MEK/ERK pathway activation. Also, the nuclear factor Elk-1 gets phosphorylated in the nucleus by a mechanism independent of ERK. The FcγRIIIb activation promotes a pro-adhesive phenotype and enhances NETs; the contribution to phagocytosis is minimal, and phosphorylation of ERK is much more efficient in the nucleus. It favors the expression of beta 2 integrins. FcγRs signaling pathways: FcγRs activating receptors bind to immune complexes, facilitating cross-linking and intracytoplasmic activation, for which tyrosine kinases of the Src family are activated and phosphorylate tyrosine residues in ITAM on the alpha chains of the receptor. Syk, an enzyme with tyrosine kinase activity, is activated by Src. SYK phosphorylates multiple substrates, including SOS a guanine nucleotide exchange factor that activates the Ras-Raf-MEK-ERK (MAPK) pathway, which facilitates the exchange of GDP by GTP in Ras. Ras, a GTPase enzyme, activates Raf, which then phosphorylates and activates MEK, which, in turn, phosphorylates ERK. ERK activates NF-κB. FcγRIIa (Phagocytosis pathway, blue lines and arrows): Additionally, Syk activates PI3K, which produces PIP3 from the phosphorylation of PIP2 in the cell membrane, then PIP3 binds to BTK, a kinase that activates small GTPases, such as Rho and Rac. These GTPases are involved in reorganization of the actin cytoskeleton during phagocytosis. In addition, PIP3 activates PLCγ, which produces the second messengers DAG and IP3. DAG activates PKC. PKC activates the NADPH-oxidase complex to produce ROS. IP3 binds to IP3R in the endoplasmic reticulum to release Ca2+ into the cytoplasm. Finally, this señalización promotes a phagocytic phenotype, cytosol phosphorylation of ERK, oxidative stress, and antibody-dependent cellular cytotoxicity(depending on the cell type). Abbreviations or molecule’s function: A question mark (?) indicates an unknown mechanism of activation. Syk: spleen tyrosine kinase; TAK 1: TGF-beta activated kinase 1; MEK: mitogen-activated protein kinase; ERK: extracellular signal-regulated kinase; PKC: protein kinase C; Sos: son of sevenless (a guanine nucleotide exchange factor); Ras: a GTPase; Raf: a serine/threonine kinase; Elk-1: ETS-like gene 1, a transcription factor. BTK: Bruton’s tyrosine kinase. DAG: diacylglycerol, NF-κB: nuclear factor kappa B; PI3 K: phosphoinositide 3-kinase; PLCγ: phospholipase C gamma; IP3: inositol 1,4,5-trisphosphate. Modified from [126]. Adaptation of figure and text mechanisms [36,126,130,131,132,133]

Possible Homo sapiens genes, matched automatically to the figure's text: SYK, SRC, BTK, RHO, ELK1
